Compound: Sinapoyltartronate
KEGG compound C02750

Properties
Formula: C14H14O9
Exact mass: 326.0638
Mol weight: 326.25

Reactions
Sinapoyl-CoA + Hydroxymalonate <=> CoA + Sinapoyltartronate (R03965, EC 2.3.1.106)

Cross-references
PubChem: 5708
ChEBI: 16210
J-GLOBAL: J2.739.777H
